MNXR174160: SAT-3

Reaction: CMP + ACETYLNEURAMINYL-23-BETA-D-GALACTOSYL-ET = CMP-N-acetyl-beta-neuraminate + Lactotetraosylceramides
Not balanced or not checked.
EC numbers: 2.4.99.10 (Transferred entry: 2.4.99.6)

The same reaction in each source database:
- ModelSEED rxn17629 (SAT-3; 2.4.99.10-RXN.c; CMP-N-acetylneuraminate:beta-D-galactosyl-(1->4)-N-acetyl-beta-D-glucosaminyl-(1->3)-beta-D-galactosyl-(1->4)-D-glucosyl(1<->1)ceramide alpha-(2->3)-sialyltransferase; CMP-N-acetylneuraminate:beta-D-galactosyl-(1->4)-N-acetyl-beta-D-glucosaminyl-(1->3)-beta-D-galactosyl-(1->4)-D-glucosyl-(1<->1)-ceramide alpha-(2->3)-sialyltransferase; CMP-N-acetylneuraminate:neolactotetraosylceramide alpha-2,3-sialyltransferase; cytidine monophosphoacetylneuraminate-neolactotetraosylceramide sialyltransferase; neolactotetraosylceramide alpha-2,3-sialyltransferase; sialyltransferase; sialyltransferase 3): CMP-N-acetylneuraminate + Lactotetraosylceramides = CMP + H+ + ACETYLNEURAMINYL-23-BETA-D-GALACTOSYL-ET
